Relations of Homo sapiens ADCY10 in HumanCyc, through Pathway Commons
Pathway Commons derived these pairs by rule from the database's reactions. Any PMIDs belong to those reactions, and may not test the pair.

ADCY10 catalyses a step that follows the step catalysed by ATP5F1A [PMID 12110673]; ATP5F1B [PMID 12110673]; ATP5F1C [PMID 12110673]; ATP5F1D [PMID 12110673]; ATP5F1E [PMID 12110673]; ATP5MC1 [PMID 12110673]; ATP5MC2 [PMID 12110673]; ATP5MC3 [PMID 12110673]; ATP5ME [PMID 12110673]; ATP5MF [PMID 12110673]; ATP5MG [PMID 12110673]; ATP5PB [PMID 12110673]; ATP5PD [PMID 12110673]; ATP5PF [PMID 12110673]; ATP5PO [PMID 12110673]; ATP6V0A1 [PMID 9572882, 9916796, 10888887, 18157129, 18632794, 19113919]; ATP6V0B [PMID 9572882, 9916796, 10888887, 18157129, 18632794, 19113919]; ATP6V0C [PMID 9572882, 9916796, 10888887, 18157129, 18632794, 19113919]; ATP6V0D1 [PMID 9572882, 9916796, 10888887, 18157129, 18632794, 19113919]; ATP6V0E1 [PMID 9572882, 9916796, 10888887, 18157129, 18632794, 19113919]; ATP6V1A [PMID 9572882, 9916796, 10888887, 18157129, 18632794, 19113919]; ATP6V1B2 [PMID 9572882, 9916796, 10888887, 18157129, 18632794, 19113919]; ATP6V1C1 [PMID 9572882, 9916796, 10888887, 18157129, 18632794, 19113919]; ATP6V1D [PMID 9572882, 9916796, 10888887, 18157129, 18632794, 19113919]; ATP6V1E1 [PMID 9572882, 9916796, 10888887, 18157129, 18632794, 19113919].
ADCY10 catalyses a step that follows the step catalysed by ATP6V1F [PMID 9572882, 9916796, 10888887, 18157129, 18632794, 19113919]; ATP6V1G1 [PMID 9572882, 9916796, 10888887, 18157129, 18632794, 19113919]; ATP6V1H [PMID 9572882, 9916796, 10888887, 18157129, 18632794, 19113919]; ATPAF1 [PMID 12110673]; ATPAF2 [PMID 12110673]; MT-ATP6 [PMID 12110673]; MT-ATP8 [PMID 12110673]; NUDT10 [PMID 12121577]; NUDT11 [PMID 12121577]; NUDT5 [PMID 27257257]; PKLR [PMID 1427768, 1677768, 1896471, 2001286, 2040271, 2114169 and 40 more]; PKM [PMID 1427768, 1677768, 1854723, 1896471, 2001286, 2040271 and 41 more]; VDAC1; VDAC2; VDAC3; VPS9D1 [PMID 12110673].
ADCY10 controls consumption of ATP(4-) [PMID 1427768, 1677768, 2001286, 2114169, 3104109, 6328915 and 32 more].
ADCY10 controls production of 3',5'-cyclic AMP(1-) [PMID 1427768, 1677768, 2001286, 2114169, 3104109, 6328915 and 32 more].